MNXR202158: reaction in the MetaNetX namespace

Reaction: prefumagillin (MNXM1378289) + holo-[polyketide synthase] (MNXM1563398) = dodecapentaneoyl-[polyketide synthase] (MNXM1563399) + fumagillol (MNXM53983)
Not balanced or not checked.

The same reaction in each source database:
- Rhea 74751: fumagillol + dodecapentaneoyl-[polyketide synthase] = prefumagillin + holo-[polyketide synthase]
